Organism: Homo sapiens
Source: DIANA-TarBase

Experimentally supported targets (53):
- ENSG00000198374
- RGP1 (RGP1 partner of RAB6A GEF complex)
- RALBP1 (ralA binding protein 1)
- JUN (Jun proto-oncogene, AP-1 transcription factor subunit)
- UBE2C (ubiquitin conjugating enzyme E2 C)
- MME (membrane metalloendopeptidase)
- FNDC3B (fibronectin type III domain containing 3B)
- CTBP1 (C-terminal binding protein 1)
- BLOC1S5 (biogenesis of lysosomal organelles complex 1 subunit 5)
- MEDAG (mesenteric estrogen dependent adipogenesis)
- CREB1 (cAMP responsive element binding protein 1)
- PABPC1 (poly(A) binding protein cytoplasmic 1)
- SLC45A4 (solute carrier family 45 member 4)
- NAA60 (N-alpha-acetyltransferase 60, NatF catalytic subunit)
- SPTAN1 (spectrin alpha, non-erythrocytic 1)
- ZNF281 (zinc finger protein 281)
- LSS (lanosterol synthase)
- RNF213 (ring finger protein 213)
- DST (dystonin)
- PTEN (phosphatase and tensin homolog)
- CNOT9 (CCR4-NOT transcription complex subunit 9)
- PTGS2 (prostaglandin-endoperoxide synthase 2)
- LEMD3 (LEM domain containing 3)
- SETD7 (SET domain containing 7, histone lysine methyltransferase)
- NR1D1 (nuclear receptor subfamily 1 group D member 1)
- SP1 (Sp1 transcription factor)
- TRIB1 (tribbles pseudokinase 1)
- FASN (fatty acid synthase)
- TPP2 (tripeptidyl peptidase 2)
- TAPBP (TAP binding protein)
- H3-3B (H3.3 histone B)
- NDUFA1 (NADH:ubiquinone oxidoreductase subunit A1)
- SF3A3 (splicing factor 3a subunit 3)
- H2AC11 (H2A clustered histone 11)
- SERPINE1 (serpin family E member 1)
- NEDD4L (NEDD4 like E3 ubiquitin protein ligase)
- SSR3 (signal sequence receptor subunit 3)
- CTSD (cathepsin D)
- PLA2G4F (phospholipase A2 group IVF)
- BCL2L11 (BCL2 like 11)
- TNS3 (tensin 3)
- SPIRE1 (spire type actin nucleation factor 1)
- NUFIP2 (nuclear FMR1 interacting protein 2)
- SLC25A30 (solute carrier family 25 member 30)
- HOXD10 (homeobox D10)
- PRMT2IP (PRMT2 interacting protein)
- RASA2 (RAS p21 protein activator 2)
- TPM4 (tropomyosin 4)
- FAM13A (family with sequence similarity 13 member A)
- THUMPD1 (THUMP domain 1 NAT10 acetyltransferase adaptor)
- ATF4 (activating transcription factor 4)
- ACTG1 (actin gamma 1)
- CTSB (cathepsin B)

microRNA: hsa-miR-10b-5p
